Regulon: TalR regulon
Organism: Erwinia carotovora subsp. atroseptica SCRI1043
Source: RegPrecise 3
Regulator type: Transcription factor
Regulation mode: repressor
Size: 2 genes in 2 operons
Method: comparative genomics reconstruction; positions are relative to the first gene's start codon
Biological process: L-talarate utilization
Effector: L-talarate
Regulator family: LacI
Regulator locus tag: ECA0997
Regulog: TalR - Enterobacteriales

Regulated operons:
- talD. Sites: TGGTGATTGCGCAATCATTA at -151 (score 6.1); AAATGTTAGCGCAATCATTT at -33 (score 6.7). Genes: talD (ECA0998): L-talarate dehydratase (EC 4.2.1.-).
- talR. Site: TAATGATTGCGCAATCACCA at -193 (score 6.1). Genes: talR (ECA0997): Predicted L-talarate-specific transcriptional regulator, LacI family.
